Organism: Homo sapiens

Causal relations, from stimulus to outcome:
1. MEN1 (Menin) up-regulates the activity of MLL-ENL (fusion protein) by binding.
  Evidence (PMID 16239140; Mus musculus, myeloid progenitor cell): We demonstrate here that oncogenic MLL fusion proteins retain an ability to stably associate with menin through a high-affinity, amino-terminal, conserved binding motif and that this interaction is required for the initiation of MLL-mediated leukemogenesis.These results demonstrate that a human oncoprotein is critically dependent on direct physical interaction with a tumor suppressor protein for its oncogenic activity[...].
2. MEN1 up-regulates the activity of MLL Fusion (fusion protein) by binding.
  Evidence (PMID 16239140; Mus musculus, myeloid progenitor cell): We demonstrate here that oncogenic MLL fusion proteins retain an ability to stably associate with menin through a high-affinity, amino-terminal, conserved binding motif and that this interaction is required for the initiation of MLL-mediated leukemogenesis.These results demonstrate that a human oncoprotein is critically dependent on direct physical interaction with a tumor suppressor protein for its oncogenic activity.
3. MEN1 up-regulates the activity of MLL-AF9 (fusion protein) by binding.
  Evidence (PMID 16239140; Mus musculus, myeloid progenitor cell): We demonstrate here that oncogenic MLL fusion proteins retain an ability to stably associate with menin through a high-affinity, amino-terminal, conserved binding motif and that this interaction is required for the initiation of MLL-mediated leukemogenesis.These results demonstrate that a human oncoprotein is critically dependent on direct physical interaction with a tumor suppressor protein for its oncogenic activity[...].
4. MEN1 up-regulates the activity of MLL-AF4 (fusion protein) by binding.
  Evidence (PMID 16239140; Mus musculus, myeloid progenitor cell): We demonstrate here that oncogenic MLL fusion proteins retain an ability to stably associate with menin through a high-affinity, amino-terminal, conserved binding motif and that this interaction is required for the initiation of MLL-mediated leukemogenesis.These results demonstrate that a human oncoprotein is critically dependent on direct physical interaction with a tumor suppressor protein for its oncogenic activity[...].
5. RAD21 (Double-strand-break repair protein rad21 homolog) represses the expression of RUNX1 [nuclear factor] by transcriptional regulation.
  Evidence (PMID 24321385; Homo sapiens): We observed that depletion of RAD21 (but not CTCF) enhanced RUNX1 transcription in human HL-60 myelocytic leukemia cells
6. PHF6 (PHD finger protein 6) down-regulates UBTF [nuclear factor] by binding.
  Evidence (PMID 23229552; Homo sapiens, leukemia cell): We demonstrate that phf6 is a nucleolus, ribosomal rna promoter-associated protein. Phf6 directly interacts with upstream binding factor (ubf) through its phd1 domain and suppresses ribosomal rna (rrna) transcription by affecting the protein level of ubf
7. MLL Fusion (fusion protein) represses the expression of RUNX1 [nuclear factor] by transcriptional regulation (indirect).
  Evidence (PMID 24449215; Homo sapiens): However, the functional consequence of MLL fusions on RUNX1/CBFβ activity has not been fully understood. In this report, we show that MLL fusion proteins and the N-terminal MLL portion of MLL fusions downregulate RUNX1 and CBFβ protein expression via the MLL CXXC domain and flanking regions.
8. MLL Fusion (fusion protein) up-regulates the activity of DOT1L by binding.
  Evidence (PMID 18977325; Homo sapiens, pre-B-lymphocyte): Recent studies have identified association of multiple MLL-fusion partners including AF4, AF9, and AF10 with DOT1L, a histone H3K79 methyltransferase.This leads to a model where MLL-AF4 recruits DOT1L to MLL target genes, and promotes methylation of H3K79 at loci with existing H3K4 methylation (i.e., by wildtype MLL or other H3K4 methyltransferases) thus stimulating transcriptional elongation of genes that are normally primed but not fully transcribed.
9. MLL Fusion (fusion protein) increases the expression of MECOM [nuclear factor] by methylation.
  Evidence (PMID 22553314; Mus musculus, leukemia cell): We hypothesize, based on our ChIP data, that MLL-AF9 up-regulates EVI1 transcription via H3K79 methylation, which is known to be a major gene regulatory mechanism used by some MLL-fusion proteins in leukemia.
10. MLL Fusion (fusion protein) up-regulates the activity of AEP complex (complex) by binding.
  Evidence (PMID 19956800; Homo sapiens, B-lymphoblast cell line): Although the complex was initially termed ENL associated proteins (EAP), we now propose to redefine EAP as ''elongation assisting proteins'' to better reflect the function of this protein complex. In this report, we present evidence that the most frequently occurring MLL fusion proteins exploit molecular control mechanisms of transcriptional elongation to transform hematopoietic cells. MLL fusions become incorporated into an ''elongation assisting protein'' complex, recruit it to their respective target genes, and enforce ectopic transcription.
11. MLL-AF4 (fusion protein) represses the expression of RUNX1 [nuclear factor] by transcriptional regulation (indirect).
  Evidence (PMID 24449215; Homo sapiens): However, the functional consequence of MLL fusions on RUNX1/CBFβ activity has not been fully understood. In this report, we show that MLL fusion proteins and the N-terminal MLL portion of MLL fusions downregulate RUNX1 and CBFβ protein expression via the MLL CXXC domain and flanking regions.
12. MLL-AF4 (fusion protein) up-regulates the activity of DOT1L by binding.
  Evidence (PMID 27856324; Homo sapiens, B-cell leukemia cell): Previously, we found that MLL-AF4 binds to the BCL-2 gene and directly activates it through DOT1L recruitment and increased H3K79me2/3 levels. MLL-AF4 directly controls the active transcription of both BCL-2 and MCL-1 […]. Of all the BCL-2 family members, only BCL-2 and MCL-1 are directly activated by MLL-AF4.
13. MLL-AF4 (fusion protein) up-regulates the activity of AEP complex (complex) by binding.
  Evidence (PMID 19956800; Homo sapiens, B-lymphoblast cell line): Although the complex was initially termed ENL associated proteins (EAP), we now propose to redefine EAP as ''elongation assisting proteins'' to better reflect the function of this protein complex. In this report, we present evidence that the most frequently occurring MLL fusion proteins exploit molecular control mechanisms of transcriptional elongation to transform hematopoietic cells. MLL fusions become incorporated into an ''elongation assisting protein'' complex, recruit it to their respective target genes, and enforce ectopic transcription.
14. MLL-AF9 (fusion protein) represses the expression of RUNX1 [nuclear factor] by transcriptional regulation (indirect).
  Evidence (PMID 24449215; Homo sapiens): However, the functional consequence of MLL fusions on RUNX1/CBFβ activity has not been fully understood. In this report, we show that MLL fusion proteins and the N-terminal MLL portion of MLL fusions downregulate RUNX1 and CBFβ protein expression via the MLL CXXC domain and flanking regions.
15. MLL-AF9 (fusion protein) increases the expression of MECOM [nuclear factor] by methylation.
  Evidence (PMID 22553314; Mus musculus, leukemia cell): We hypothesize, based on our ChIP data, that MLL-AF9 up-regulates EVI1 transcription via H3K79 methylation, which is known to be a major gene regulatory mechanism used by some MLL-fusion proteins in leukemia.
16. MLL-AF9 (fusion protein) up-regulates the activity of AEP complex (complex) by binding.
  Evidence (PMID 19956800; Homo sapiens, B-lymphoblast cell line): Although the complex was initially termed ENL associated proteins (EAP), we now propose to redefine EAP as ''elongation assisting proteins'' to better reflect the function of this protein complex. In this report, we present evidence that the most frequently occurring MLL fusion proteins exploit molecular control mechanisms of transcriptional elongation to transform hematopoietic cells. MLL fusions become incorporated into an ''elongation assisting protein'' complex, recruit it to their respective target genes, and enforce ectopic transcription.
17. MLL-AF9 (fusion protein) up-regulates the activity of DOT1L by binding.
  Evidence (PMID 23996074; Mus musculus, bone marrow stem cell): In this work, we have identified and mapped the protein-protein interaction site between DOT1L and MLL fusion proteins, AF9 and ENL.The MLL fusion proteins, AF9 and ENL, activate target genes in part via recruitment of the histone methyltransferase DOT1L (disruptor of telomeric silencing 1-like). It is known that the recruitment of DOT1L results in hypermethylation of H3K79 on the prominent MLL fusion downstream target loci Hoxa9 and Meis1
18. MLL-AF9 (fusion protein) up-regulates the activity of BCOR by binding.
  Evidence (PMID 12776190; Mus musculus, NIH-3T3 cell): As BCoR binds the C-terminus of AF9, it seems likely that BCoR will also bind chimeric MLL–AF9 proteins. As transcriptional repressors, BCoR or Pc3 bound to MLL–AF9 might interfere with the expression of genes required for normal hematopoiesis.
19. MLL-ENL (fusion protein) represses the expression of RUNX1 [nuclear factor] by transcriptional regulation (indirect).
  Evidence (PMID 24449215; Homo sapiens): However, the functional consequence of MLL fusions on RUNX1/CBFβ activity has not been fully understood. In this report, we show that MLL fusion proteins and the N-terminal MLL portion of MLL fusions downregulate RUNX1 and CBFβ protein expression via the MLL CXXC domain and flanking regions.
20. MLL-ENL (fusion protein) up-regulates the activity of DOT1L by binding.
  Evidence (PMID 23996074; Mus musculus, bone marrow stem cell): In this work, we have identified and mapped the protein-protein interaction site between DOT1L and MLL fusion proteins, AF9 and ENL. The MLL fusion proteins, AF9 and ENL, activate target genes in part via recruitment of the histone methyltransferase DOT1L (disruptor of telomeric silencing 1-like). It is known that the recruitment of DOT1L results in hypermethylation of H3K79 on the prominent MLL fusion downstream target loci Hoxa9 and Meis1
21. MLL-ENL (fusion protein) up-regulates the activity of AEP complex (complex) by binding.
  Evidence (PMID 19956800; Homo sapiens, B-lymphoblast cell line): Although the complex was initially termed ENL associated proteins (EAP), we now propose to redefine EAP as ''elongation assisting proteins'' to better reflect the function of this protein complex. In this report, we present evidence that the most frequently occurring MLL fusion proteins exploit molecular control mechanisms of transcriptional elongation to transform hematopoietic cells. MLL fusions become incorporated into an ''elongation assisting protein'' complex, recruit it to their respective target genes, and enforce ectopic transcription.
22. UBTF (Nucleolar transcription factor 1) [nuclear factor] up-regulates Proliferation (phenotype) (indirect).
  Evidence (PMID 15169904; Mus musculus, 32D cell): Pescadillo (PES1) and the upstream binding factor (UBF1) play a role in ribosome biogenesis, which regulates cell size, an important component of cell proliferation. We have investigated the effects of PES1 and UBF1 on the growth and differentiation of cell lines derived from 32D cells, an interleukin-3 (IL-3)-dependent murine myeloid cell line. Parental 32D cells and 32D IGF-IR cells (expressing increased levels of the type 1 insulin-like growth factor I [IGF-I] receptor [IGF-IR]) do not express insulin receptor substrate 1 (IRS-1) or IRS-2. 32D IGF-IR cells differentiate when the cells are shifted from IL-3 to IGF-I. Ectopic expression of IRS-1 inhibits differentiation and transforms 32D IGF-IR cells into a tumor-forming cell line. We found that PES1 and UBF1 increased cell size and/or altered the cell cycle distribution of 32D-derived cells but failed to make them IL-3 independent. PES1 and UBF1 also failed to inhibit the differentiation program initiated by the activation of the IGF-IR, which is blocked by IRS-1. 32D IGF-IR cells expressing PES1 or UBF1 differentiate into granulocytes like their parental cells. In contrast, PES1 and UBF1 can transform mouse embryo fibroblasts that have high levels of endogenous IRS-1 and are not prone to differentiation. Our results provide a model for one of the theories of myeloid leukemia, in which both a stimulus of proliferation and a block of differentiation are required for leukemia development.
23. RUNX1 (Runt-related transcription factor 1) [nuclear factor] increases the expression of SPI1 [nuclear factor] by transcriptional regulation (indirect).
  Evidence (PMID 23817177; Mus musculus): RUNX1 wild-type protein first binds to the PU.1 URE region and recruits the MLL complex to open up part of the compact chromatin structure. The partially relaxed chromatin allows the binding of another RUNX1 at the PU.1 promoter region to further distort compact DNA structure. The relaxed form of chromatin facilitates the accumulation of transcription factors and cofactors to initiate transcriptional activity.
24. RUNX1 [nuclear factor] represses the expression of MYC [nuclear factor] by transcriptional regulation.
  Evidence (PMID 29958106; Homo sapiens): RUNX1 represses MYC expression through direct binding at three downstream enhancer elements
25. RUNX1 [nuclear factor] up-regulates Differentiation (phenotype) (indirect).
  Evidence (PMID 19334039; Homo sapiens): AML1/RUNX1 mutants play a central role in the pathogenesis of MDS/AML. Both AML1 mutants are initiating factors for MDS-genesis by inhibiting differentiation of hematopoietic stem cells, and Ni-type mutant requires acquisition of proliferation ability.
26. BCOR (BCL-6 corepressor) down-regulates Proliferation (phenotype) (indirect).
  Evidence (PMID 26847029; Mus musculus, bone marrow cell): Our results strongly suggest that BCOR plays an indispensable role in hematopoiesis by inhibiting myeloid cell proliferation and differentiation and offer a mechanistic explanation for how BCOR regulates gene expression such as Hox genes.
27. BCOR down-regulates Differentiation (phenotype) (indirect).
  Evidence (PMID 26847029; Mus musculus, bone marrow cell): Our results strongly suggest that BCOR plays an indispensable role in hematopoiesis by inhibiting myeloid cell proliferation and differentiation and offer a mechanistic explanation for how BCOR regulates gene expression such as Hox genes.
28. DOT1L (Histone-lysine N-methyltransferase, H3 lysine-79 specific) up-regulates the activity of MYC [nuclear factor] by binding.
  Evidence (PMID 26199140; Homo sapiens, MCF-10A cell; 1): Our data suggest that the c-Myc-dependent transcriptional switch is modulated by DOT1L, as in the presence of DOT1L c-Myc preferentially forms an active complex with p300 rather than a repressive complex containing HDAC1 and DNMT1
29. DOT1L increases the expression of BCL2 by transcriptional regulation (indirect).
  Evidence (PMID 27856324; Homo sapiens): Previously, we found that MLL-AF4 binds to the BCL-2 gene and directly activates it through DOT1L recruitment and increased H3K79me2/3 levels. MLL-AF4 directly controls the active transcription of both BCL-2 and MCL-1 […]. Of all the BCL-2 family members, only BCL-2 and MCL-1 are directly activated by MLL-AF4.
30. DOT1L increases the expression of MCL1 by transcriptional regulation (indirect).
  Evidence (PMID 27856324; Homo sapiens): Previously, we found that MLL-AF4 binds to the BCL-2 gene and directly activates it through DOT1L recruitment and increased H3K79me2/3 levels. MLL-AF4 directly controls the active transcription of both BCL-2 and MCL-1 […]. Of all the BCL-2 family members, only BCL-2 and MCL-1 are directly activated by MLL-AF4.
31. DOT1L increases the expression of MEIS1 [nuclear factor] by transcriptional regulation (indirect).
  Evidence (PMID 20854876; Homo sapiens): Inhibition of EAP components pTEFb and Dot1l show that both contribute significantly to activation of Hoxa9 and Meis1 expression. EAP is dynamically associated with the Hoxa9 and Meis1 loci in hematopoietic cells and rapidly dissociates during induction of differentiation. In the presence of MLL fusion proteins, its dissociation is prevented.
32. DOT1L increases the expression of HOXA9 [nuclear factor] by transcriptional regulation (indirect).
  Evidence (PMID 20854876; Homo sapiens): Inhibition of EAP components pTEFb and Dot1l show that both contribute significantly to activation of Hoxa9 and Meis1 expression. EAP is dynamically associated with the Hoxa9 and Meis1 loci in hematopoietic cells and rapidly dissociates during induction of differentiation. In the presence of MLL fusion proteins, its dissociation is prevented.
33. AEP complex (complex: AFF1, MLLT1, AFF4, P-TEFb) increases the expression of HOXA9 [nuclear factor] (indirect).
  Evidence (PMID 20854876; Homo sapiens): Inhibition of EAP components pTEFb and Dot1l show that both contribute significantly to activation of Hoxa9 and Meis1 expression. EAP is dynamically associated with the Hoxa9 and Meis1 loci in hematopoietic cells and rapidly dissociates during induction of differentiation. In the presence of MLL fusion proteins, its dissociation is prevented.
34. AEP complex (complex) increases the expression of MEIS1 [nuclear factor] (indirect).
  Evidence (PMID 20854876; Homo sapiens): Inhibition of EAP components pTEFb and Dot1l show that both contribute significantly to activation of Hoxa9 and Meis1 expression. EAP is dynamically associated with the Hoxa9 and Meis1 loci in hematopoietic cells and rapidly dissociates during induction of differentiation. In the presence of MLL fusion proteins, its dissociation is prevented.
35. MYC (Myc proto-oncogene protein) [nuclear factor] up-regulates Proliferation (phenotype) (indirect).
  Evidence (PMID 9552384; Homo sapiens): C-myc has emerged as one of the central regulators of mammalian cell proliferation.
36. SPI1 (Transcription factor PU.1) [nuclear factor] up-regulates Differentiation (phenotype) (indirect).
  Evidence (PMID 12130514; Mus musculus, myeloid progenitor cell): The transcription factor PU.1 is required for normal blood cell development. PU.1 regulates the expression of a number of crucial myeloid genes, such as the macrophage colony-stimulating factor (M-CSF) receptor, the granulocyte colony-stimulating factor (G-CSF) receptor, and the granulocyte-macrophage colony-stimulating factor (GM-CSF) receptor. Myeloid cells derived from PU.1(-/-) mice are blocked at the earliest stage of myeloid differentiation, similar to the blast cells that are the hallmark of human acute myeloid leukemia (AML). These facts led us to hypothesize that molecular abnormalities involving the PU.1 gene could contribute to the development of AML.
37. MECOM (Histone-lysine N-methyltransferase MECOM) [nuclear factor] down-regulates the activity of RUNX1 [nuclear factor] by binding.
  Evidence (PMID 17575132; Mus musculus): The results that we present here support this model and show that EVI1 interacts with and inhibits RUNX1. As for GATA1, EVI1 seems to repress RUNX1 function by interacting specifically with its DNA-binding domain Runt, leading to destabilization and dissolution of the DNA-RUNX1 complex.
38. BCL2 (Apoptosis regulator Bcl-2) down-regulates Apoptosis (phenotype) (indirect).
  Evidence (PMID 1286168; Homo sapiens): Bcl-2 functions to inhibit apoptosis in a variety of in vitro and in vivo experiments, suggesting interference with a central mechanism of apoptosis
39. MCL1 (Induced myeloid leukemia cell differentiation protein Mcl-1) down-regulates BAX by binding.
  Evidence (PMID 17289999; Homo sapiens): Which of the multiple pro-survival proteins that can bind Bax (fig. S15A) can functionally restrain it? Mcl-1 must, because neutralizing Mcl-1 by enforced Noxa expression rendered MEFs containing only Bax (Bak KO cells) sensitive to the Bad BH3 mimetic ABT-737 (Fig. 4A), which inactivates Bcl-2, Bcl-xL, and Bcl-w
40. MCL1 down-regulates BAK1 by binding.
  Evidence (PMID 17289999; Homo sapiens): Bax is held in check by mcl1, bcl-2, and either bcl2l1 or bcl2l2, or by all four. They bind a primed conformer of bak or bax
41. MEIS1 (Homeobox protein Meis1) [nuclear factor] up-regulates Proliferation (phenotype) (indirect).
  Evidence (PMID 19109563; Homo sapiens, leukemia cell): These results show that MEIS1 expression is important for MLL-rearranged leukemias and suggest that MEIS1 promotes cell-cycle entry.Flow cytometric analysis of PI-stained nuclei showed that Meis1 knockdown led to a cell-cycle arrest in the G0/G1 phase.
42. MEIS1 [nuclear factor] down-regulates Apoptosis (phenotype) (indirect).
  Evidence (PMID 19109563; Homo sapiens, leukemia cell): To discern the mechanisms by which Meis1 inhibition leads to reduced cell growth, we performed cell-cycle and apoptosis analyses.Meis1 knockdown also resulted in increased apoptosis, as evidenced by increased uptake of PI and a stain for activated caspases (CaspaTag) by M26-transduced cells compared with control cells. These results indicate that Meis1 is required for proliferation and survival of 4166 leukemia cells.
43. HOXA9 (Homeobox protein Hox-A9) [nuclear factor] up-regulates the activity of MEIS1 [nuclear factor] by binding.
  Evidence (PMID 9343407; in vitro; 2): We now show that the Hoxa-9 protein physically interacts with Meis1 proteins. Hox proteins from the other AbdB-like paralogs, Hoxa-10, Hoxa-11, Hoxd-12, and Hoxb-13, also form DNA binding complexes with Meis1b. DNA binding complexes formed by Meis1 with Hox proteins dissociate much more slowly than DNA complexes with Meis1 alone, suggesting that Hox proteins stabilize the interactions of Meis1 proteins with their DNA targets.
44. BAX (Apoptosis regulator BAX) up-regulates Apoptosis (phenotype) (indirect).
  Evidence (PMID 23567751; Homo sapiens): The mitochondrial pathway of apoptosis proceeds when the outer mitochondrial membrane (OMM) is compromised by the pro-apoptotic BCL-2 family members, BAK and BAX. Once activated, BAK and BAX form proteolipid pores in the OMM leading to mitochondrial outer membrane permeabilization (MOMP), and the release of inner membrane space proteins, such as cytochrome c, which promotes caspase activation.
45. BAK1 (Bcl-2 homologous antagonist/killer) up-regulates Apoptosis (phenotype) (indirect).
  Evidence (PMID 23567751; Homo sapiens): The mitochondrial pathway of apoptosis proceeds when the outer mitochondrial membrane (OMM) is compromised by the pro-apoptotic BCL-2 family members, BAK and BAX. Once activated, BAK and BAX form proteolipid pores in the OMM leading to mitochondrial outer membrane permeabilization (MOMP), and the release of inner membrane space proteins, such as cytochrome c, which promotes caspase activation.

Genes: AFF1, AFF4, BAK1, BAX, BCL2, BCOR, CCNT1, CDK9, DOT1L, HOXA9, MCL1, MECOM, MEIS1, MEN1, MLLT1, MYC, PHF6, RAD21, RUNX1, SPI1, UBTF

Pathway: MLL fusion protein in AML
SIGNOR pathway: SIGNOR-AML-MLL